Nogales2020 - Genome-scale metabolic network of Pseudomonas putida (iJN1462) (BioModels BIOMD0000001093): Exchange and demand reactions
Organism: Pseudomonas putida
381 reactions.

Boundary reactions, cytosol, leaves the system: 5'-deoxyribose; S-Adenosyl-4-methylthio-2-oxobutanoate; C100 Medium chain length aliphatic Polyhydroxyalkanote; C100 Medium chain length phenyl Polyhydroxyalkanoate; C101 Medium chain length aliphatic Polyhydroxyalkanote; C120 Medium chain length Polyhydroxyalkanoate; C121 Medium chain length Polylydroxyalkanoate; C121d5 Medium chain length Polyhydroxyalkanoate; C140 Medium chain length Polylydroxyalkanoate; C141 Medium chain length Polyhydroxyalkanoate; C141 Medium chain length Polyhydroxyalkanoate cis 5; C142 Medium chain length Polyhydroxyalkanoate; C40 Medium chain length aliphatic Polyhydroxyalcanoate; C40 Medium chain length acetylthio Polyhydroxyalkanoate; C40 Medium chain length phenyl Polyhydroxyalkanoate; C50 Medium chain length aliphatic Polyhydroxyalkanoate; C50 Medium chaing length phenyl Polyhydroxyalkanoate; C60 Medium chain length aliphatic Polyhydroxyalkanoate; C60 Medium chain length acetylthio Polyhydroxyalkanoate; C60 Medium chaing length phenyl Polyhydroxyalkanoate; C70 Medium chain length aliphatic Polyhydroxyalkanoate; C70 Medium chain length phenyl Polyhydroxyalkanoate; C80 Medium chain length aliphatic Polyhydroxyalkanoate; C80 Medium chain length phenyl Polyhydroxyalkanoate; C90 Medium chain length aliphatic Polyhydroxyalkanoate; C90 Medium chain length phenyl Polyhydroxyalkanoate; N-acetylmuramate 6-phosphate; Polyphosphate 50; N-Acetyl-D-glucosamine; 1,2-Dioxopropanoic acid; Tripeptide derivated from pqq biosynthesis.
Boundary reactions, extracellular space, leaves the system: 1,2-Diacyl-sn-glycerol (dihexadecanoyl, n-C16:0); 1,2-Diacyl-sn-glycerol (dioctadecanoyl, n-C18:0); 1 3 Diaminopropane; 1,5-Diaminopentane; 1 Acyl sn glycerol hexadecanoate; 1 Acyl sn glycerol octadecanoate; 1 Acyl sn glycerol nC181d9; 1 Acyl sn glycerol nC182d9d12; 2,5-diketo-D-gluconate; Meso-2,6-Diaminoheptanedioate; 2-Aminoethylphosphonate; 2-Dehydro-3-deoxy-D-gluconate; 2-Dehydro-D-gluconate; N 2 methyl 3 5 dinitrophenyl 4 methyl 3 5 dinitroaniline; 3,4-Dihydroxybenzoate; 3,4-Dihydroxy-trans-cinnamate; 3,4-Dihydroxy-L-phenylalanine; N N bis 3 5 dinitrotolyl amine; 3 Hydroxy 4 acetylthiobutanoic acid; 3-Methylbutanoic acid; R R 2 3 Butanediol; Biotin; Butanesulfonate; Benzoate; L-Carnosine; Catechol; Cobinamide; Cob(I)alamin; Cadmium; Cellulose (n=4 repeating units); Cys Gly; Choline; Choline sulfate; Chorismate; Trans-Cinnamate; Citrate; Chloramphenicol; Carboxymycobactin T (R=8 carbon, final carbon is carboxyl group); Carbon monoxide; Coniferol; Creatine cytosol; L-Carnitine; Chromite; Chromate; Creatinine; Cytosine; Cu+; Hydrogen cyanide; D-Cysteine; L-Cysteine; 1 2 Diacyl sn glycerol nC181d9; 1 2 Diacyl sn glycerol nC182d9d12; Decanoate (n-C10:0); Dodecanoate (n-C12:0); 1 4 Diguanidinobutane; Dimmer of D mannuronate; N,N-Dimethylglycine; Dimethyl sulfone; Dopamine; L Ectoine; Enterochelin; Ethanolamine; Ethanesulfonate; Ethanol; Formaldehyde; Iron(III) chelated carboxymycobactin T (R=8 carbon, final carbon is carboxyl group); Iron (Fe3+); Fe(III)dicitrate; Iron III chelated mycobactin T; Ferrypyoverdine; Ferrypyoverdine P putida KT2440 specific; Ferrichrome; Ferrichrome minus Fe(III); Fe-enterobactin; Generic ferrioxamine-Fe-III; Ferroxamine minus Fe(3); Ferulate; Formate; D-Fructose; Fumarate; Gallic acid; D-Galactarate; D-Galacturonate; D-Gluconate; D-Glucarate; D-Glucuronate; L-Glutamine; L-Glutamate; Glutarate; Glycine; D-Glyceraldehyde; Glycine betaine; (R)-Glycerate; Glycerol; Glycolate; Glycol; L glycinylglutamine; L glycinylglutamate; Glycylglycine; L Glycinylmethionine; Glycylphenylalanine; L glycinylserine; Guanine; Guanidinoacetate; Delta Guanidinovaleric acid; Hydrogen peroxide; Hydrogen sulfide; L-Homocysteine; Hexadecanoate (n-C16:0); Hexadecenoate (n-C16:1); Mercury charged 2; Homogentisate; L-Histidine; L histidinylglycine; L histidinylhistidine; L-Homoserine; Heptanoate; Hexanoate (n-C6:0); Hypoxanthine; Isocitrate; L-Isoleucine; Indole 3 acetate; Indole; Inosine; Isethionic acid; D-Lactate; L-Lactate; D Leucine; L-Leucine; Leucylleucine; Linoleic acid (all cis C18:2) n-6; Lipopolysacharide LPS from P putida KT2440; D-Lysine; L-Lysine; M-Xylene; D-Malate; L-Malate; D-Mannose; D Mannuronate; Mycobactin T; Methanol; L-Methionine; S-Methyl-L-methionine; Methanesulfonate; Nicotinate; Nitrite; Nitrate; Nitric oxide; Nonanoate; O methyltoluene.
Boundary reactions, extracellular space, leaves the system: Oxaloacetate; Octadecanoate (n-C18:0); Octadecenoate (n-C18:1); Octanoate (n-C8:0); D-Ornithine; Ornithine; Orotate; Oxalate; 2-Oxoarginine; P-methyltoluene; Phenylacetic acid; Phenylacetaldehyde; Pb2; Phenylethyl alcohol; Phenethylamine; Pentanesulfonate; D-phenylalanine; L-Phenylalanine; 10 Phenyldecanoic acid; 7 Phenylheptanoic acid; 6 Phenylhexanoic acid; Protoheme; 9 Phenylnonanoic acid; 8 Phenyloctanoic acid; 5 phenylvaleric acid; Phenylpyruvate; (R)-Pantothenate; Propionate (n-C3:0); Diphosphate; Beta 1 4 glycosidic 1 beta D mannuronic 4L guluronic acid; Beta 1 4 glycosidic 2 beta D mannuronic 3L guluronic acid; Beta 1 4 glycosidic 3 beta D mannuronic 2L guluronic acid; Beta 1 4 glycosidic 4 beta D mannuronic 1L guluronic acid; Prealginate KT2440 beta 1 4 linked copolymers of bL guluronic acid 5 units; D-Proline; L-Proline; L-Prolinylglycine; Pentanoate; Putrescine; Petroselaidic acid; Pyridoxamine; Pyoverdine; Pyoverdine P putida specific; Pyruvate; Quinate; D-Ribose; Antimonite; D-Serine; L-Serine; Siroheme; Shikimate; Sulfur dioxide; Sulfite; Spermidine; Succinate; Sulfoacetate; Triacylglycerol hexadecanoate; Triacylglycerol octadecanoate; Triacylglycerol nC181d9; Triacylglycerol nC182d9d12; Taurine; Thiocyanate; L-Threonine; Thymine; Trimmer of D mannuronate; 2 4 6 Trinitrotoluene; Toluene; L-Tryptophan; Thiosulfate; Tetradecanoate (n-C14:0); Tetradecenoate (n-C14:1); Tetracycline; D Tyrosine; L-Tyrosine; Uracil; Urea; Uridine; Vaccenic acid; D Valine; L-Valine; Vanillin; Vanillate; Xanthine; 4 Hydroxypentanoate; 4 Oxopentanoate; 3-Oxoadipate; 4-Aminobutanoate; 4-Hydroxybenzoate; Cis 4 Hydroxy D proline; Trans 4 Hydroxy L proline; 5-Aminopentanoate; 5-Methylcytosine; 5-Oxoproline; 6 acetylthiohexanoic acid; 6-Hydroxynicotinate; D-Methionine; L-alanine-L-glutamate; N-Carbamoylputrescine; 3 Hydroxy 4Z decenic acid; 3 Hydroxy 4 acetylthiobutanoic acid; 3 Hydroxy 6acetylthiohexanoic acid; 3 hydroxy cis myristol 7 en; 3 hydroxydecanoic acid; 3 Hydroxydodecanoic 5 en acid; 3 Hydroxydodecanoic 6 en acid; 3 Hydroxydodecanoic acid; 3 Hydroxyhexadecanoic acid; 3 hydroxyheptanoic acid; 3 hydroxyhexanoic acid; 3 hydroxynonanoic acid; 3 hydroxyoctanoic acid; 3 Hydroxyphenylbutanoic acid; 3 Hydroxy 10 phenyldecanoic acid; 3 Hydroxy 7 phenylheptanoic acid; 3 Hydroxy 6 phenylhexanoic acid; 3 Hydroxy 9 phenylnonanoic acid; 3 Hydroxy 8 phenyloctanoic acid; 3 Hydroxy 5 phenylpentanoic acic; 3 Hydroxypentanoic acid; 3 hydroxy 5Z 8Z tetradecedienic acid; 3 hydroxy 5Z tetradecenic acid; 3 Hydroxytetradecanoic acid; Trans 4 Hydroxycinnamate; Acetate; Acetoacetate; Acetaldehyde; Cis-Aconitate; O-Acetyl-L-serine; R Acetoin; Adenine; Adenosine; Adenosylcobalamin; Silver; Agmatine; 2-Oxoglutarate; Beta-Alanine; D-Alanine; L-Alanine; D-Alanyl-D-alanine; L alaninylhistidine; L alaninylleucine; L alaninylthreonine; L alaninyltryptophan; Alginate 1 units of acetylated D mannuronate and 4 units ofL guluronate; Alginate 2 units of acetylated D mannuronate and 3 units ofL guluronate; Alginate 3 units of acetylated D mannuronate and 2 units ofL guluronate; Alginate 4 units of acetylated D mannuronate and one unit ofL guluronate; Alginate 5 units of D mannuronate completelly acetylated; Allantoin; Ampicillin.
Boundary reactions, extracellular space, leaves the system: Aerobactin minus Fe3; Aerobactin; D-Arginine; L-Arginine; D Asparagine; L-Asparagine; Arsenite; Arsenate; L-Aspartate; Beta alanylL alanine; Beta alanyl beta alanine; Beta alanylL glycine; Beta alanylL leucine; Beta Alaninamide; (R)-3-Hydroxybutanoate; Biliverdin cytosol.
Boundary reactions, extracellular space, both ways: Calcium; Chloride; CO2; Co2+; Copper; Fe2+; D-Glucose; H2O; H+; Bicarbonate; Potassium; Magnesium; Manganese; Molybdate; Sodium; Ammonium; Nickel; Phosphate; Selenate; Sulfate; Tungstate; Zinc; N Acetylmethionine sulfoximine; N Acetylphosphinothricin; 2 Decanone; 3 Decanone; 4 Decanone; Methionine sulfoximine; 2 Nonanone; L Phosphinothricin; 2 Undecanone.
Boundary reactions, extracellular space, enters the system: O2.
Boundary reactions, cytosol, both ways: Pre existent Polyhydroxyalkanoate granule.
Boundary reactions, cytosol, enters the system: Peptide pqqA from Pseudomonas putida MWTKPAYTDLRIGFEVTMYFANR.